[3-Methyl-2-oxobutanoate dehydrogenase (lipoamide)] phosphate (cpd11843) in ModelSEED biochemistry

formula C4H5N2O6PR2, charge -2, mass 211.0; SMILES *NC(=O)[C@H](COP(=O)([O-])[O-])NC(*)=O

Synonyms: [3-Methyl-2-oxobutanoate dehydrogenase (2-methylpropanoyl-transferring)] phosphate

KEGG C01308

Formed in:
- ATP + [3-Methyl-2-oxobutanoate dehydrogenase (lipoamide)] <=> ADP + H+ + [3-Methyl-2-oxobutanoate dehydrogenase (lipoamide)] phosphate (rxn06399, EC 2.7.11.4)
Consumed in:
- H2O + [3-Methyl-2-oxobutanoate dehydrogenase (lipoamide)] phosphate <=> Phosphate + [3-Methyl-2-oxobutanoate dehydrogenase (lipoamide)] (rxn06398, EC 3.1.3.52)